MNXR133557: pyranose oxidase

Reaction: 2-Dehydro-beta-D-methylglucoside + H2O2 = methyl beta-D-glucopyranoside + O2
Not balanced or not checked.
EC numbers: 1.1.3.10 (pyranose oxidase)

The same reaction in each source database:
- SABIO-RK 7933: O2 + beta-Methyl-D-glucopyranoside = H2O2 + 2-Dehydro-beta-D-methylglucoside
